heme oxygenase (mycobilin-producing)
EC 1.14.99.57
Class: Oxidoreductases > Acting on paired donors, with incorporation or reduction of molecular oxygen > Miscellaneous
Systematic name: protoheme,donor:oxygen oxidoreductase (mycobilin-producing)
Also called: mhuD (gene name)

## Reaction
* (1) protoheme + 3 reduced acceptor + 3 O2 = mycobilin a + Fe2+ + 3 acceptor + 3 H2O
* (2) protoheme + 3 reduced acceptor + 3 O2 = mycobilin b + Fe2+ + 3 acceptor + 3 H2O

## Reactions in KEGG
* Heme + 3 Reduced acceptor + 3 Oxygen <=> Mycobilin a + Fe2+ + 3 Acceptor + 3 H2O (R11741)
* Heme + 3 Reduced acceptor + 3 Oxygen <=> Mycobilin b + Fe2+ + 3 Acceptor + 3 H2O (R11742)

## Substrates
* protoheme; reduced acceptor; O2

## Products
* mycobilin a; Fe2+; acceptor; H2O; mycobilin b

## Comment
* The enzyme, characterized from the bacterium Mycobacterium tuberculosis, is involved in heme degradation and iron utilization. The enzyme binds two stacked protoheme molecules per monomer. Unlike the canonical heme oxygenases, the enzyme does not release carbon monoxide or formaldehyde. Instead, it forms unique products, named mycobilins, that retain the alpha-meso-carbon at the ring cleavage site as an aldehyde group. EC 1.6.2.4, NADPH-hemoprotein reductase, can act as electron donor in vitro.

## Orthologs
* heme oxygenase (mycobilin-producing) (mhuD, K21481)

## History
* EC 1.14.99.57 created 2017

## References
* Chim N et al. Unusual diheme conformation of the heme-degrading protein from Mycobacterium tuberculosis. J Mol Biol 395:595-608 (2010) PMID:19917297
* Nambu S et al. A new way to degrade heme: the Mycobacterium tuberculosis enzyme MhuD catalyzes heme degradation without generating CO. J Biol Chem 288:10101-9 (2013) PMID:23420845
* Graves AB et al. Crystallographic and spectroscopic insights into heme degradation by Mycobacterium tuberculosis MhuD. Inorg Chem 53:5931-40 (2014) PMID:24901029
